EC 3.4.21.98: hepacivirin (BRENDA) (part 8 of 17)
Reaction: Hydrolysis of four peptide bonds in the viral precursor polyprotein, commonly with Asp or Glu in the P6 position, Cys or Thr in P1 and Ser or Ala in P1'
Ki in Hepacivirus C: 0.00006 mM for (7R,9S,12S)-12-cyclohexyl-N-[(1S)-1-[[(2-[[(1S)-2-hydroxy-1-phenylethyl]amino]-2-oxoethyl)amino](oxo)acetyl]butyl]-11,14-dioxo-2,6-dioxa-10,13-diazatricyclo[14.3.1.17,10]henicosa-1(20),16,18-triene-9-carboxamide (protease continous assay) [Chen 2006b]; 0.000007 mM for 3-[2-(3-tert-butyl-ureido)-3,3-dimethyl-butyryl]-6,6-dichloro-3-aza-bicyclo[3.1.0]hexane-2-carboxylic acid(2-carbamoyl-1-cyclobutylmethyl-2-oxo-ethyl)-amide [Chen 2008]; 0.000007 mM for 1,1-dimethylethyl[2-[(1S,5R)-6,6-dichloro-2(S)-[[ [1-(cyclopropyl-methyl)-3-[[2-[[2-(dimethylamino)-2-oxo-1-phenylethyl]amino]-2-oxoethyl]amino]-2,3-dioxopropyl]-amino]carbonyl]-3-azabicyclo[3.1.0]-hexan-3-yl]-1-cyclohexyl-2-oxoethyl]carbamate [Chen 2008]; 0.000009 mM for [1-[2-(2-carbamoyl-1-cyclobutylmethyl-2-oxo-ethylcarbamoyl)-6,6-dichloro-3-aza-bicyclo[3.1.0]hexane-3-carbonyl]-2,2-dimethyl-propyl]-carbamic acid tert-butyl ester [Chen 2008]; 0.000009 mM for 1,1-dimethylethyl[2-[(1S,5R)-6,6-dichloro-2(S)-[[1-(cyclobutylmethyl)-3-[[2-[[2-(dimethylamino)-2-oxo-1(S)-phenylethyl]amino]-2-oxomethyl]amino]-2,3-dioxopropylamino]carbonyl]-3-azabicyclo[3.1.0]hexan-3-yl]-1(S)-cyclohexyl-2-oxomethyl]carbamate [Chen 2008]; 0.000014 mM for SCH 503034 [Chen 2008]; 0.000015 mM for 1,1-dimethylethyl[1-cyclohexyl-2-[(1S,5R)-6,6-dichloro-2(S)-[[[1-[2-[[2-[[2-(dimethylamino)-2-oxo-1(S)-phenylethyl]amino]-2-oxoethyl]amino]-1,2-dioxoethyl]-butyl]amino]carbonyl]-3-azabicyclo[3.1.0]hexan-3-yl]-2-oxoethyl]carbamate [Chen 2008]; 0.000015 mM for 6,6-dichloro-3-[2-cyclohexyl-2-(3-cyclohexyl-ureido)-acetyl]-3-aza-bicyclo[3.1.0]hexane-2-carboxylic acid(2-carbamoyl-1-cyclobutylmethyl-2-oxo-ethyl)-amide [Chen 2008]; 0.00002 mM for 1,1-dimethylethyl [2-[(1S,5R)-2(S)-[[[1-(2-amino-1,2-dioxoethyl)butyl]amino]carbonyl]-6,6-dichloro-3-azabicyclo[3.1.0]hexan-3-yl]-1(S)-cyclohexyl-2-oxoethyl]-carbamate [Chen 2008]; 0.00003 mM for 3-[2-(3-tert-butyl-ureido)-2-indan-2-yl-acetyl]-6,6-dichloro-3-aza-bicyclo[3.1.0]hexane-2-carboxylic acid(2-carbamoyl-1-cyclobutylmethyl-2-oxo-ethyl)-amide [Chen 2008]; 0.00006 mM for [2-[2-(2-carbamoyl-1-cyclobutylmethyl-2-oxo-ethylcarbamoyl)-6,6-dichloro-3-aza-bicyclo[3.1.0]hex-3-yl]-1-indan-2-yl-2-oxo-ethyl]-carbamic acid tert-butyl ester [Chen 2008]; 0.000065 mM for 2,2,2-trifluoro-1,1-dimethylethyl[2-[(1S,5R)-2(S)-[[[3-amino-1-(cyclobutylmethyl)-2,3-dioxopropyl]amino]-carbonyl]-6,6-dichloro-3-azabicyclo[3.1.0]hexan-3-yl]-1(S)-cyclohexyl-2-oxoethyl]carbamate [Chen 2008]; 0.00009 mM for 1,1-dimethylethyl [1-cyclohexyl-2-[(1S,5R)-6,6-dichloro-2(S)-[[[1-[1,2-dioxo-2-(2-propenylamino) ethyl]butyl]-amino]carbonyl]-3-azabicyclo[3.1.0]hexan-3-yl]-2-oxoethyl]carbamate [Chen 2008]
Ki in Hepacivirus C: 0.0001 mM for (1S,5R)-6,6-dichloro-3-[cyclohexyl[[[(1,1-dimethylethyl)amino]carbonyl]amino]acetyl]-N-[1-[1,2-dioxo-2-(2-propenylamino)ethyl]butyl]-3-azabicyclo[3.1.0]hexan-2(S)-carboxamide [Chen 2008]; 0.000044 mM for VX-950 [De Francesco 2007]; 0.00000038 mM for BILN-2061 [Konstantinidis 2007]; 0.0002 mM for 1-([1-[(1,2-diphenylhydrazino)carbonyl]-4-[(7-methoxy-2-phenylquinolin-4-yl)oxy]-D-prolyl]amino)-2-ethenylcyclopropanecarboxylic acid (with Ac-Asp-Glu-Lys(TAMRA)-Glu-Glu-AbuPSI[COO]-Ala-Ser-Lys(QSY-7)-amide as substrate) [Konstantinidis 2007]; 0.0003 mM for 1-([1-[(1,2-diphenylhydrazino)carbonyl]-4-[(7-methoxy-2-phenylquinolin-4-yl)oxy]-D-prolyl]amino)-2-ethenylcyclopropanecarboxylic acid (with Ac-Asp-Glu-Glu(EDANS)-Glu-Glu-AlgPSI[COO]-Ala-Ser-Lys(DABCYL)-amide as substrate) [Konstantinidis 2007]; 0.0038 mM for Ac-Asp-Glu-Leu-Ile-Cha-Cys-OH (for Ac-Asp-Glu-Glu(EDANS)-Glu-Glu-AlgPSI[COO]-Ala-Ser-Lys(DABCYL)-amide) [Konstantinidis 2007]; 0.004 mM for Ac-Asp-Glu-Leu-Ile-Cha-Cys-OH (for AAc-Asp-Glu-Lys(TAMRA)-Glu-Glu-AbuPSI[COO]-Ala-Ser-Lys(QSY-7)-amide) [Konstantinidis 2007]; 0.000016 mM for (1R,2S)-1-[[(1R,2R,4S)-2-[(S)-1-[((S)-cyclohexyldimethylcarbamoyl-methyl)-carbamoyl]-2,2-dimethylpropylcarbamoyl]-4-(7-methoxy-2-phenyl-quinolin-4-yloxy)-cyclopentanecarbonyl]-amino]-2-vinyl-cyclopropanecarboxylic acid [Johansson 2006]; 0.000022 mM for (1R,2S)-1-[[(1R,2R,4S)-2-[(S)-1-[((S)-cyclohexylmethylcarbamoyl-methyl)-carbamoyl]-2,2-dimethyl-propylcarbamoyl]-4-(7-methoxy-2-phenyl-quinolin-4-yloxy)-cyclopentanecarbonyl]-amino]-2-vinyl-cyclopropanecarboxylic acid [Johansson 2006]; 0.00056 mM for (S)-2-[[(1R,2R,4S)-2-[(S)-1-[((S)-cyclohexylmethylcarbamoyl-methyl)-carbamoyl]-2,2-dimethyl-propylcarbamoyl]-4-(7-methoxy-2-phenyl-quinolin-4-yloxy)-cyclopentanecarbonyl]-amino]-4,4-difluoro-butyric acid [Johansson 2006]; 0.0012 mM for (S)-2-[[(1R,2R,4S)-2-[(S)-1-[((S)-cyclohexyl-methoxycarbonyl-methyl)-carbamoyl]-2,2-dimethyl-propylcarbamoyl]-4-(7-methoxy-2-phenyl-quinolin-4-yloxy)-cyclopentanecarbonyl]-amino]-pentanoic acid [Johansson 2006]; 0.0017 mM for (S)-2-[[(1R,2R,4S)-2-[(S)-1-[((S)-cyclohexyl-methylcarbamoyl-methyl)-carbamoyl]-2,2-dimethyl-propylcarbamoyl]-4-(7-methoxy-2-phenyl-quinolin-4-yloxy)-cyclopentanecarbonyl]-amino]-pentanoic acid [Johansson 2006]; 0.0023 mM for (S)-2-[[(1R,2R,4S)-2-[(S)-1-[((S)-cyclohexyl-methoxycarbonyl-methyl)-carbamoyl]-2-methyl-propylcarbamoyl]-4-(7-methoxy-2-phenyl-quinolin-4-yloxy)-cyclopentanecarbonyl]-amino]-pentanoic acid [Johansson 2006]
Ki in Hepacivirus C: 0.0027 mM for (1R,2S)-1-[[(1R,2R,4S)-2-((S)-1-cyclopentylcarbamoyl-2,2-dimethyl-propylcarbamoyl)-4-(7-methoxy-2-phenyl-quinolin-4-yloxy)-cyclopentanecarbonyl]-amino]-2-vinyl-cyclopropanecarboxylic acid [Johansson 2006]; 0.0066 mM for (S)-2-[[(1R,2R,4S)-2-[(S)-1-[((S)-cyclohexyl-methylcarbamoyl-methyl)-carbamoyl]-2-methyl-propylcarbamoyl]-4-(7-methoxy-2-phenyl-quinolin-4-yloxy)-cyclopentanecarbonyl]-amino]-pentanoic acid [Johansson 2006]; 0.0069 mM for (1R,2S)-1-[[(1R,2R,4S)-2-((S)-1-tert-butylcarbamoyl-2,2-dimethyl-propylcarbamoyl)-4-(7-methoxy-2-phenyl-quinolin-4-yloxy)-cyclopentanecarbonyl]-amino]-2-vinyl-cyclopropanecarboxylic acid [Johansson 2006]; 0.01 mM for (1R,2S)-1-[[(1R,2R,4S)-2-[(S)-1-[((S)-cyclohexylmethylcarbamoyl-methyl)-methyl-carbamoyl]-2,2-dimethyl-propylcarbamoyl]-4-(7-methoxy-2-phenyl-quinolin-4-yloxy)-cyclopentanecarbonyl]-amino]-2-vinyl-cyclopropanecarboxylic acid [Johansson 2006]; 0.0000000091 mM for cyclopropanesulfonic acid [(Z)-(1R,4R,6S,15R,17R)-17-(7-methoxy-2-phenyl-quinolin-4-yloxy)-13-methyl-2,14-dioxo-3,13-diaza-tricyclo[13.3.0.04,6]octadec-7-ene-4-carbonyl]-amide [Baeck 2007]; 0.00000007 mM for [(Z)-(1R,4R,6S,15R,17R)-4-cyclopropanesulfonylaminocarbonyl-17-(7-methoxy-2-phenyl-quinolin-4-yloxy)-2,14-dioxo-3,13-diaza-tricyclo[13.3.0.04,6]octadec-7-en-13-yl]-carbamic acid tert-butyl ester [Baeck 2007]; 0.00000019 mM for cyclopropanesulfonic acid [(Z)-(1R,4R,6S,15R,17R)-13-amino-17-(7-methoxy-2-phenyl-quinolin-4-yloxy)-2,14-dioxo-3,13-diaza-tricyclo[13.3.0.04,6]octadec-7-ene-4-carbonyl]-amide [Baeck 2007]; 0.0000044 mM for cyclopropanesulfonic acid [(Z)-(1R,4R,6S,15R,17S)-17-(7-methoxy-2-phenyl-quinolin-4-yloxy)-2,14-dioxo-3,13-diaza-tricyclo[13.3.0. 04,6]octadec-7-ene-4-carbonyl]-amide [Baeck 2007]; 0.000006 mM for (Z)-(1R,4R,6S,15R,17R)-13-amino-17-(7-methoxy-2-phenyl-quinolin-4-yloxy)-2,14-dioxo-3,13-diaza-tricyclo[13.3.0.04,6]octadec-7-ene-4-carboxylic acid [Baeck 2007]; 0.000015 mM for (Z)-(1R,4R,6S,17R) and (1S,4R,6S,17S)-13-amino-17-(7-methoxy-2-phenyl-quinolin-4-yloxy)-2,14-dioxo-3,13-diaza-tricyclo[13.3.0.04,6]octadeca-7,15-diene-4-carboxylic acid [Baeck 2007]; 0.000031 mM for (Z)-(1R,4R,6S,15R,17R)-13-tert-butoxycarbonylamino-17-(7-methoxy-2-phenyl-quinolin-4-yloxy)-2,14-dioxo-3,13-diaza-tricyclo[13.3.0.04,6]octadec-7-ene-4-carboxylic acid [Baeck 2007]; 0.000044 mM for (Z)-(1R,4R,6S,15R,17R)-17-(7-methoxy-2-phenyl-quinolin-4-yloxy)-13-methyl-2,14-dioxo-3,13-diazatricyclo[13.3.0.04,6]octadec-7-ene-4-carboxylic acid [Baeck 2007]
Ki in Hepacivirus C: 0.00011 mM for (Z)-(1R,4R,6S,18R) and (1S,4R,6S,18S)-14-amino-18-(7-methoxy-2-phenyl-quinolin-4-yloxy)-2,15-dioxo-3,14-diaza-tricyclo[14.3.0.04,6]nonadeca-7,16-diene-4-carboxylic acid [Baeck 2007]; 0.00012 mM for (Z)-(1R,4R,6S,16R,18R)-14-amino-18-(7-methoxy-2-phenyl-quinolin-4-yloxy)-2,15-dioxo-3,14-diazatricyclo[14.3.0.04,6]nonadec-7-ene-4-carboxylic acid [Baeck 2007]; 0.00013 mM for (Z)-(1R,4R,6S,14R,16R)-12-tert-butoxycarbonylamino-16-(7-methoxy-2-phenyl-quinolin-4-yloxy)-2,13-dioxo-3,12-diaza-tricyclo[12.3.0. 04, 6]heptadec-7-ene-4-carboxylic acid [Baeck 2007]; 0.00026 mM for (Z)-(1R,4R,6S,15R,17S)-17-(7-methoxy-2-phenyl-quinolin-4-yloxy)-2,14-dioxo-3,13-diaza-tricyclo-[13.3.0.04,6]octadec-7-ene-4-carboxylic acid [Baeck 2007]; 0.00071 mM for (Z)-(1R,4R,6S,16R,18R)-14-tert-butoxycarbonylamino-18-(7-methoxy-2-phenyl-quinolin-4-yloxy)-2,15-dioxo-3,14-diaza-tricyclo[14.3.0.04,6]nonadec-7-ene-4-carboxylic acid [Baeck 2007]; 0.01 mM for (Z)-(1R,4R,6S,17R,19R)-15-tert-butoxycarbonylamino-19-(7-methoxy-2-phenyl-quinolin-4-yloxy)-2,16-dioxo-3,15-diaza-tricyclo[15.3.0.04,6]icos-7-ene-4-carboxylic acid [Baeck 2007]; 0.01 mM for (Z)-(1R,4R,6S,17R,19R)-15-amino-19-(7-methoxy-2-phenyl-quinolin-4-yloxy)-2,16-dioxo-3,15-diaza-tricyclo[15.3.0.04,6]icos-7-ene-4-carboxylic acid [Baeck 2007]; 0.0000011 mM for (1R,2S)-1-[([(1R,4R)-2-[[(1S)-1-[[(1S)-1-cyclohexyl-2-methoxy-2-oxoethyl]carbamoyl]-2,2-dimethylpropyl]carbamoyl]-4-[(7-methoxy-2-phenylquinolin-4-yl)oxy]cyclopent-2-en-1-yl]carbonyl)amino]-2-ethenylcyclopropanecarboxylic acid [Thorstensson 2007]; 0.0000013 mM for (1R,2S)-1-[([(1R,4R)-2-[[(1S)-1-[[(1S)-1-cyclohexyl-2-(methylamino)-2-oxoethyl]carbamoyl]-2,2-dimethylpropyl]carbamoyl]-4-[(7-methoxy-2-phenylquinolin-4-yl)oxy]cyclopent-2-en-1-yl]carbonyl)amino]-2-ethenylcyclopropanecarboxylic acid [Thorstensson 2007]; 0.000016 mM for (1R,2S)-1-[([(1R,2R,4S)-2-[[(1S)-1-[[(1S)-1-cyclohexyl-2-(methylamino)-2-oxoethyl]carbamoyl]-2,2-dimethylpropyl]carbamoyl]-4-[(7-methoxy-2-phenylquinolin-4-yl)oxy]cyclopentyl]carbonyl)amino]-2-ethenylcyclopropanecarboxylic acid [Thorstensson 2007]; 0.000023 mM for (1R,2S)-1-[([(1S,4S)-2-[[(1S)-1-[[(1S)-1-cyclohexyl-2-(methylamino)-2-oxoethyl]carbamoyl]-2,2-dimethylpropyl]carbamoyl]-4-[(7-methoxy-2-phenylquinolin-4-yl)oxy]cyclopent-2-en-1-yl]carbonyl)amino]-2-ethenylcyclopropanecarboxylic acid [Thorstensson 2007]; 0.000024 mM for (1R,2S)-1-[[(2-[[(1S)-1-[[(1S)-1-cyclohexyl-2-methoxy-2-oxoethyl]carbamoyl]-2-methylpropyl]carbamoyl]-4-[(7-methoxy-2-phenylquinolin-4-yl)oxy]cyclopent-2-en-1-yl)carbonyl]amino]-2-ethenylcyclopropanecarboxylic acid [Thorstensson 2007]
Ki in Hepacivirus C: 0.00003 mM for (S)-2-[[(1R,4R)-2-[(R)-1-[((S)-cyclohexyl-methoxycarbonyl-methyl)-carbamoyl]-2,2-dimethyl-propylcarbamoyl]-4-(7-methoxy-2-phenyl-quinolin-4-yloxy)-cyclopent-2-enecarbonyl]-amino]-pentanoic acid [Thorstensson 2007]; 0.000067 mM for N-[(2-[[(1S)-1-[[(1S)-1-cyclohexyl-2-(methylamino)-2-oxoethyl]carbamoyl]-2,2-dimethylpropyl]carbamoyl]-4-[(7-methoxy-2-phenylquinolin-4-yl)oxy]cyclopent-2-en-1-yl)carbonyl]-L-norvaline [Thorstensson 2007]; 0.000102 mM for N-([(1R,4R)-2-[[(1S)-1-[[(1S)-1-cyclohexyl-2-methoxy-2-oxoethyl]carbamoyl]-2-methylpropyl]carbamoyl]-4-[(7-methoxy-2-phenylquinolin-4-yl)oxy]cyclopent-2-en-1-yl]carbonyl)-L-norvaline [Thorstensson 2007]; 0.000108 mM for (1R,2S)-1-[([(1S,4S)-2-[[(1S)-1-[[(1S)-1-cyclohexyl-2-methoxy-2-oxoethyl]carbamoyl]-2,2-dimethylpropyl]carbamoyl]-4-[(7-methoxy-2-phenylquinolin-4-yl)oxy]cyclopent-2-en-1-yl]carbonyl)amino]-2-ethenylcyclopropanecarboxylic acid [Thorstensson 2007]; 0.00028 mM for (2S)-2-[[(2-[[(1S)-1-[[(1S)-1-cyclohexyl-2-(methylamino)-2-oxoethyl]carbamoyl]-2,2-dimethylpropyl]carbamoyl]-4-[(7-methoxy-2-phenylquinolin-4-yl)oxy]cyclopent-2-en-1-yl)carbonyl]amino]butanoic acid [Thorstensson 2007]; 0.000503 mM for (2S)-2-[[(2-[[(1S)-1-[[(1S)-1-cyclohexyl-2-methoxy-2-oxoethyl]carbamoyl]-2,2-dimethylpropyl]carbamoyl]-4-[(7-methoxy-2-phenylquinolin-4-yl)oxy]cyclopent-2-en-1-yl)carbonyl]amino]butanoic acid [Thorstensson 2007]; 0.000523 mM for (2S)-2-[[(2-[[(1S)-1-[[(1S)-1-cyclohexyl-2-methoxy-2-oxoethyl]carbamoyl]-2-methylpropyl]carbamoyl]-4-[(7-methoxy-2-phenylquinolin-4-yl)oxy]cyclopent-2-en-1-yl)carbonyl]amino]butanoic acid [Thorstensson 2007]; 0.002 mM for (2S)-2-[[(2-[[(1S)-1-(methoxycarbonyl)-2-methylpropyl]carbamoyl]-4-[(7-methoxy-2-phenylquinolin-4-yl)oxy]cyclopent-2-en-1-yl)carbonyl]amino]butanoic acid [Thorstensson 2007]; 0.002 mM for tert-butyl (1R,2S)-1-[[(2-[[(1S)-1-[[(1S)-1-cyclohexyl-2-(methylamino)-2-oxoethyl]carbamoyl]-2,2-dimethylpropyl]carbamoyl]-4-[(7-methoxy-2-phenylquinolin-4-yl)oxy]cyclopent-2-en-1-yl)carbonyl]amino]-2-ethenylcyclopropanecarboxylate [Thorstensson 2007]; 0.002 mM for tert-butyl (1R,2S)-1-[[(2-[[(1S)-1-[[(1S)-1-cyclohexyl-2-methoxy-2-oxoethyl]carbamoyl]-2,2-dimethylpropyl]carbamoyl]-4-[(7-methoxy-2-phenylquinolin-4-yl)oxy]cyclopent-2-en-1-yl)carbonyl]amino]-2-ethenylcyclopropanecarboxylate [Thorstensson 2007]; 0.002 mM for (2S)-2-[([(1R,4R)-2-[[(1R)-1-[[(1R)-1-cyclohexyl-2-methoxy-2-oxoethyl]carbamoyl]-2-methylpropyl]carbamoyl]-4-[(7-methoxy-2-phenylquinolin-4-yl)oxy]cyclopent-2-en-1-yl]carbonyl)amino]butanoic acid [Thorstensson 2007]
Ki in Hepacivirus C: 0.002 mM for (S)-2-[[(1S,4S)-2-[(R)-1-[((S)-cyclohexyl-methoxycarbonylmethyl)-carbamoyl]-2,2-dimethyl-propylcarbamoyl]-4-(7-methoxy-2-phenyl-quinolin-4-yloxy)-cyclopent-2-enecarbonyl]-amino]-pentanoic acid [Thorstensson 2007]; 0.00256 mM for N-([(1S,4S)-2-[[(1S)-1-[[(1S)-1-cyclohexyl-2-methoxy-2-oxoethyl]carbamoyl]-2-methylpropyl]carbamoyl]-4-[(7-methoxy-2-phenylquinolin-4-yl)oxy]cyclopent-2-en-1-yl]carbonyl)-L-norvaline [Thorstensson 2007]; 0.005 mM for (1R,2S)-1-[[(2-[[(1S)-1-[[(1S)-1-cyclohexyl-2-(methylamino)-2-oxoethyl](methyl)carbamoyl]-2,2-dimethylpropyl]carbamoyl]-4-[(7-methoxy-2-phenylquinolin-4-yl)oxy]cyclopent-2-en-1-yl)carbonyl]amino]-2-ethenylcyclopropanecarboxylic acid [Thorstensson 2007]; 0.000006 mM for (3S)-3-[(7R,9S,12R)-9-[(1-[[(2-[[2-(dimethylamino)-2-oxo-1-phenylethyl]amino]-2-oxoethyl)amino](oxo)acetyl]butyl)carbamoyl]-11,14-dioxo-2,6-dioxa-10,13-diazatricyclo[14.3.1.17,10]henicosa-1(20),16,18-trien-12-yl]cyclohexanecarboxylic acid [Arasappan 2006]; 0.000008 mM for (7R,9S,12R)-12-cyclohexyl-N-(1-[[(2-[[2-(dimethylamino)-2-oxo-1-phenylethyl]amino]-2-oxoethyl)amino](oxo)acetyl]butyl)-11,14-dioxo-2,6-dioxa-10,13-diazatricyclo[14.3.1.17,10]henicosa-1(20),16,18-triene-9-carboxamide [Arasappan 2006]; 0.000012 mM for (7R,9S,12R)-12-cyclohexyl-N-(1-[[(2-[[2-(dimethylamino)-2-oxo-1-phenylethyl]amino]-2-oxoethyl)amino](oxo)acetyl]butyl)-19-methyl-11,14-dioxo-2,6-dioxa-10,13-diazatricyclo[14.3.1.17,10]henicosa-1(20),16,18-triene-9-carboxamide [Arasappan 2006]; 0.000019 mM for 4-[(7R,9S,12R)-9-[(1-[[(2-[[2-(dimethylamino)-2-oxo-1-phenylethyl]amino]-2-oxoethyl)amino](oxo)acetyl]butyl)carbamoyl]-11,14-dioxo-2,6-dioxa-10,13-diazatricyclo[14.3.1.17,10]henicosa-1(20),16,18-trien-12-yl]cyclohexanecarboxylic acid [Arasappan 2006]; 0.000025 mM for (6R,8S,11R)-11-cyclohexyl-N-(1-[[(2-[[2-(dimethylamino)-2-oxo-1-phenylethyl]amino]-2-oxoethyl)amino](oxo)acetyl]butyl)-10,13-dioxo-2,5-dioxa-9,12-diazatricyclo[14.3.1.16,9]henicosa-1(20),16,18-triene-8-carboxamide [Arasappan 2006]; 0.000026 mM for (7R,9S,12R)-12-cyclohexyl-N-(1-[[(2-[[2-(dimethylamino)-2-oxo-1-phenylethyl]amino]-2-oxoethyl)amino](oxo)acetyl]butyl)-15-methyl-11,14-dioxo-2,6-dioxa-10,13,15-triazatricyclo[15.3.1.17,10]docosa-1(21),17,19-triene-9-carboxamide [Arasappan 2006]; 0.00003 mM for 4-[(7R,9S,12R)-9-[(1-[[(2-[[2-(dimethylamino)-2-oxo-1-phenylethyl]amino]-2-oxoethyl)amino](oxo)acetyl]butyl)carbamoyl]-11,14-dioxo-2,6-dioxa-10,13-diazatricyclo[14.3.1.17,10]henicosa-1(20),16,18-trien-12-yl]cyclohexanecarboxylic acid [Arasappan 2006]
Ki in Hepacivirus C: 0.00003 mM for (7R,9S,12R)-12-cyclohexyl-N-(1-[[(2-[[2-(dimethylamino)-2-oxo-1-phenylethyl]amino]-2-oxoethyl)amino](oxo)acetyl]butyl)-18-methyl-11,14-dioxo-2,6-dioxa-10,13-diazatricyclo[14.3.1.17,10]henicosa-1(20),16,18-triene-9-carboxamide [Arasappan 2006]; 0.000032 mM for (7R,9S,12R)-12-cyclohexyl-N-(1-[[(2-[[2-(dimethylamino)-2-oxo-1-phenylethyl]amino]-2-oxoethyl)amino](oxo)acetyl]butyl)-18-methoxy-11,14-dioxo-2,6-dioxa-10,13-diazatricyclo[14.3.1.17,10]henicosa-1(20),16,18-triene-9-carboxamide [Arasappan 2006]; 0.00009 mM for (5R,8S,10R)-5-cyclohexyl-N-(1-[[(2-[[2-(dimethylamino)-2-oxo-1-phenylethyl]amino]-2-oxoethyl)amino](oxo)acetyl]butyl)-2-methyl-3,6-dioxo-11,15-dioxa-2,4,7-triazatricyclo[14.3.1.17,10]henicosa-1(20),16,18-triene-8-carboxamide [Arasappan 2006]; 0.0002 mM for (5R,8S,10R)-5-tert-butyl-N-(1-[[(2-[[2-(dimethylamino)-2-oxo-1-phenylethyl]amino]-2-oxoethyl)amino](oxo)acetyl]butyl)-3,6-dioxo-2,11,15-trioxa-4,7-diazatricyclo[14.3.1.17,10]henicosa-1(20),16,18-triene-8-carboxamide [Arasappan 2006]; 0.00021 mM for (4S,7S,9R)-4-tert-butyl-N-(1-[[(2-[[(1S)-2-(dimethylamino)-2-oxo-1-phenylethyl]amino]-2-oxoethyl)amino](oxo)acetyl]butyl)-2,5-dioxo-10,15-dioxa-3,6-diazatricyclo[14.3.1.16,9]henicosa-1(20),16,18-triene-7-carboxamide [Arasappan 2006]; 0.0016 mM for (5R,8S,10R)-5-cyclohexyl-N-(1-[[(2-[[2-(dimethylamino)-2-oxo-1-phenylethyl]amino]-2-oxoethyl)amino](oxo)acetyl]butyl)-3,6-dioxo-11,15-dioxa-2,4,7-triazatricyclo[14.3.1.17,10]henicosa-1(20),16,18-triene-8-carboxamide [Arasappan 2006]; 0.0000047 mM for (2R,6S,12Z,14aR,16aS)-6-[(tert-butoxycarbonyl)amino]-2-[[2-(1H-imidazol-1-yl)-7-methoxyquinolin-4-yl]oxy]-5,16-dioxo-1,2,3,6,7,8,9,10,11,13a,14,15,16,16a-tetradecahydrocyclopropa[e]pyrrolo[1,2-a][1,4]diazacyclopentadecine-14a(5H)-carboxylic acid [Venkatraman 2007]; 0.0000051 mM for (2R,6S,12Z,14aR,16aS)-6-[(tert-butoxycarbonyl)amino]-2-[[7-methoxy-2-(1H-pyrrol-1-yl)quinolin-4-yl]oxy]-5,16-dioxo-1,2,3,6,7,8,9,10,11,13a,14,15,16,16a-tetradecahydrocyclopropa[e]pyrrolo[1,2-a][1,4]diazacyclopentadecine-14a(5H)-carboxylic acid [Venkatraman 2007]; 0.0000055 mM for (2R,6S,12Z,14aR,16aS)-6-[(tert-butoxycarbonyl)amino]-2-[[7-methoxy-2-(1H-pyrazol-1-yl)quinolin-4-yl]oxy]-5,16-dioxo-1,2,3,6,7,8,9,10,11,13a,14,15,16,16a-tetradecahydrocyclopropa[e]pyrrolo[1,2-a][1,4]diazacyclopentadecine-14a(5H)-carboxylic acid [Venkatraman 2007]; 0.000006 mM for (7R,9S,12S)-12-cyclohexyl-N-(1-[[(2-[[(1S)-2-(dimethylamino)-2-oxo-1-phenylethyl]amino]-2-oxoethyl)amino](oxo)acetyl]butyl)-5,5-dimethyl-11,14-dioxo-2,6-dioxa-10,13-diazatricyclo[14.3.1.17,10]henicosa-1(20),16,18-triene-9-carboxamide [Venkatraman 2007]
Ki in Hepacivirus C: 0.0000064 mM for (2R,6S,12Z,14aR,16aS)-6-[(tert-butoxycarbonyl)amino]-2-([7-methoxy-2-[2-(methylamino)-1,3-thiazol-4-yl]quinolin-4-yl]oxy)-5,16-dioxo-1,2,3,6,7,8,9,10,11,13a,14,15,16,16a-tetradecahydrocyclopropa[e]pyrrolo[1,2-a][1,4]diazacyclopentadecine-14a(5H)-carboxylic acid [Venkatraman 2007]; 0.000007 mM for (5S,8S,10R)-5-cyclohexyl-N-(1-[[(2-[[(1S)-2-(dimethylamino)-2-oxo-1-phenylethyl]amino]-2-oxoethyl)amino](oxo)acetyl]butyl)-3,6-dioxo-11,16-dioxa-4,7-diazatricyclo[15.3.1.17,10]docosa-1(21),17,19-triene-8-carboxamide [Venkatraman 2007]; 0.000008 mM for (7R,9S,12S)-12-cyclohexyl-N-(1-[[(2-[[(1S)-2-(dimethylamino)-2-oxo-1-phenylethyl]amino]-2-oxoethyl)amino](oxo)acetyl]butyl)-11,14-dioxo-2,6-dioxa-10,13-diazatricyclo[14.3.1.17,10]henicosa-1(20),16,18-triene-9-carboxamide [Venkatraman 2007]; 0.00001 mM for (7R,9S,12S)-12-cyclohexyl-N-(1-[[(2-[[(1S)-2-(dimethylamino)-2-oxo-1-phenylethyl]amino]-2-oxoethyl)amino](oxo)acetyl]butyl)-11,14-dioxo-2-oxa-6-thia-10,13-diazatricyclo[14.3.1.17,10]henicosa-1(20),16,18-triene-9-carboxamide [Venkatraman 2007]; 0.00001 mM for (2S)-([N-[3-([[(7R,9S,12S)-12-cyclohexyl-11,14-dioxo-2,6-dioxa-10,13-diazatricyclo[14.3.1.17,10]henicosa-1(20),16,18-trien-9-yl]carbonyl]amino)-2-oxohexanoyl]glycyl]amino)(phenyl)ethanoic acid [Venkatraman 2007]; 0.000012 mM for (2R,6S,12Z,14aR,16aS)-6-[(tert-butoxycarbonyl)amino]-2-[[7-methoxy-2-(5-methyl-1,3,4-oxadiazol-2-yl)quinolin-4-yl]oxy]-5,16-dioxo-1,2,3,6,7,8,9,10,11,13a,14,15,16,16a-tetradecahydrocyclopropa[e]pyrrolo[1,2-a][1,4]diazacyclopentadecine-14a(5H)-carboxylic acid [Venkatraman 2007]; 0.000015 mM for (7S,12S,21S)-12-tert-butyl-N-(1-[[(2-[[(1S)-2-(dimethylamino)-2-oxo-1-phenylethyl]amino]-2-oxoethyl)amino](oxo)acetyl]butyl)-11,14-dioxo-2,6-dioxa-10,13-diazatricyclo[14.3.1.17,10]henicosa-1(20),16,18-triene-21-carboxamide [Venkatraman 2007]; 0.000015 mM for (2S)-([N-[3-([[(3S,18S)-18-cyclohexyl-16,19-dioxo-3,4-dihydro-1H-7,2-(epoxyheptanoiminoethano)isoquinolin-3-yl]carbonyl]amino)-2-oxohexanoyl]glycyl]amino)(phenyl)ethanoic acid [Venkatraman 2007]; 0.000017 mM for (7R,9S,12S)-12-tert-butyl-N-(1-[[(2-[[(1S)-2-(dimethylamino)-2-oxo-1-phenylethyl]amino]-2-oxoethyl)amino](oxo)acetyl]butyl)-5,5-dimethyl-11,14-dioxo-2,6-dioxa-10,13-diazatricyclo[14.3.1.17,10]henicosa-1(20),16,18-triene-9-carboxamide [Venkatraman 2007]; 0.000019 mM for (7R,9S,12S)-N-(1-[[(2-[[(1S)-2-(dimethylamino)-2-oxo-1-phenylethyl]amino]-2-oxoethyl)amino](oxo)acetyl]butyl)-5,5-dimethyl-12-(1-methylethyl)-11,14-dioxo-2,6-dioxa-10,13-diazatricyclo[14.3.1.17,10]henicosa-1(20),16,18-triene-9-carboxamide [Venkatraman 2007]
Ki in Hepacivirus C: 0.000021 mM for (3S,18S)-18-cyclohexyl-N-(1-[[(2-[[(1S)-2-(dimethylamino)-2-oxo-1-phenylethyl]amino]-2-oxoethyl)amino](oxo)acetyl]butyl)-16,19-dioxo-3,4-dihydro-1H-7,2-(epoxyheptanoiminoethano)isoquinoline-3-carboxamide [Venkatraman 2007]; 0.000022 mM for (2R,6S,12Z,14aR,16aS)-6-[(tert-butoxycarbonyl)amino]-2-[[7-methoxy-2-(4-methyl-1H-pyrazol-1-yl)quinolin-4-yl]oxy]-5,16-dioxo-1,2,3,6,7,8,9,10,11,13a,14,15,16,16a-tetradecahydrocyclopropa[e]pyrrolo[1,2-a][1,4]diazacyclopentadecine-14a(5H)-carboxylic acid [Venkatraman 2007]; 0.000024 mM for (2R,6S,12Z,14aR,16aS)-6-[(tert-butoxycarbonyl)amino]-2-[(7-methoxyquinolin-4-yl)oxy]-5,16-dioxo-1,2,3,6,7,8,9,10,11,13a,14,15,16,16a-tetradecahydrocyclopropa[e]pyrrolo[1,2-a][1,4]diazacyclopentadecine-14a(5H)-carboxylic acid [Venkatraman 2007]; 0.00003 mM for (6R,8S,11S)-11-cyclohexyl-N-(1-[[(2-[[(1S)-2-(dimethylamino)-2-oxo-1-phenylethyl]amino]-2-oxoethyl)amino](oxo)acetyl]butyl)-10,13-dioxo-2,5-dioxa-9,12-diazatricyclo[13.3.1.16,9]icosa-1(19),15,17-triene-8-carboxamide [Venkatraman 2007]; 0.000036 mM for (7R,9S,12S)-12-cyclohexyl-N-(1-[[(2-[[(1S)-2-(dimethylamino)-2-oxo-1-phenylethyl]amino]-2-oxoethyl)amino](oxo)acetyl]butyl)-11,14-dioxo-6-(phenylsulfonyl)-2-oxa-6,10,13-triazatricyclo[14.3.1.17,10]henicosa-1(20),16,18-triene-9-carboxamide [Venkatraman 2007]; 0.000037 mM for (6S,11S,20S)-11-tert-butyl-N-(1-[[(2-[[(1S)-2-(dimethylamino)-2-oxo-1-phenylethyl]amino]-2-oxoethyl)amino](oxo)acetyl]butyl)-10,13-dioxo-2,5-dioxa-9,12-diazatricyclo[13.3.1.16,9]icosa-1(19),15,17-triene-20-carboxamide [Venkatraman 2007]; 0.000038 mM for tert-butyl (2S)-[([[3-([[(6S,8S,9R,10S,13S)-13-cyclohexyl-12,15-dioxo-2,7,23-trioxa-11,14-diazatetracyclo[15.3.1.16,9.18,11]tricosa-1(21),17,19-trien-10-yl]carbonyl]amino)-2-oxohexanoyl]amino]acetyl)amino](phenyl)ethanoate [Venkatraman 2007]; 0.000038 mM for (2S)-[([[3-([[(6S,8S,9R,10S,13S)-13-cyclohexyl-12,15-dioxo-2,7,23-trioxa-11,14-diazatetracyclo[15.3.1.16,9.18,11]tricosa-1(21),17,19-trien-10-yl]carbonyl]amino)-2-oxohexanoyl]amino]acetyl)amino](phenyl)ethanoic acid [Venkatraman 2007]; 0.00004 mM for (7R,9S,12S)-N-(1-[[(2-[[(1S)-2-(dimethylamino)-2-oxo-1-phenylethyl]amino]-2-oxoethyl)amino](oxo)acetyl]butyl)-5,5-dimethyl-12-(2-methylpropyl)-11,14-dioxo-2,6-dioxa-10,13-diazatricyclo[14.3.1.17,10]henicosa-1(20),16,18-triene-9-carboxamide [Venkatraman 2007]; 0.000044 mM for tert-butyl (2S)-([N-[3-([[(7R,9S,12S)-12-cyclohexyl-11,14-dioxo-2,6-dioxa-10,13-diazatricyclo[14.3.1.17,10]henicosa-1(20),16,18-trien-9-yl]carbonyl]amino)-2-oxohexanoyl]glycyl]amino)(phenyl)ethanoate [Venkatraman 2007]
Ki in Hepacivirus C: 0.000044 mM for (6S,8S,9R,10S,13S)-13-cyclohexyl-N-(1-[[(2-[[(1S)-2-(dimethylamino)-2-oxo-1-phenylethyl]amino]-2-oxoethyl)amino](oxo)acetyl]butyl)-12,15-dioxo-2,7,23-trioxa-11,14-diazatetracyclo[15.3.1.16,9.18,11]tricosa-1(21),17,19-triene-10-carboxamide [Venkatraman 2007]; 0.00006 mM for (7R,9S,12S)-12-cyclohexyl-N-(1-[[(2-[[(1S)-2-hydroxy-1-phenylethyl]amino]-2-oxoethyl)amino](oxo)acetyl]butyl)-11,14-dioxo-2,6-dioxa-10,13-diazatricyclo[14.3.1.17,10]henicosa-1(20),16,18-triene-9-carboxamide [Venkatraman 2007]; 0.00007 mM for (7R,9S)-12-(2,3-dihydro-1H-inden-1-yl)-N-(1-[[(2-[[(1S)-2-(dimethylamino)-2-oxo-1-phenylethyl]amino]-2-oxoethyl)amino](oxo)acetyl]butyl)-5,5-dimethyl-11,14-dioxo-2,6-dioxa-10,13-diazatricyclo[14.3.1.17,10]henicosa-1(20),16,18-triene-9-carboxamide [Venkatraman 2007]; 0.00011 mM for (3S,6S)-6-cyclohexyl-N-(1-[[(2-[[(1S)-2-(dimethylamino)-2-oxo-1-phenylethyl]amino]-2-oxoethyl)amino](oxo)acetyl]butyl)-5,8-dioxo-4,7-diazabicyclo[14.3.1]icosa-1(20),16,18-triene-3-carboxamide [Venkatraman 2007]; 0.00011 mM for (2R)-([N-[3-([[(9S,12S)-12-cyclohexyl-11,14-dioxo-2-oxa-10,13-diazatricyclo[15.2.2.13,7]docosa-1(19),3(22),4,6,17,20-hexaen-9-yl]carbonyl]amino)-2-oxohexanoyl]glycyl]amino)(phenyl)ethanoic acid [Venkatraman 2007]; 0.00016 mM for (2S)-([N-[3-([[(9S,12S)-12-cyclohexyl-11,14-dioxo-2-oxa-10,13-diazatricyclo[17.2.2.13,7]tetracosa-1(21),3(24),4,6,19,22-hexaen-9-yl]carbonyl]amino)-2-oxohexanoyl]glycyl]amino)(phenyl)ethanoic acid [Venkatraman 2007]; 0.00016 mM for (11R,14R)-N-(1-[[(2-[[(1R)-2-amino-2-oxo-1-phenylethyl]amino]-2-oxoethyl)amino](oxo)acetyl]butyl)-11-cyclohexyl-9,12-dioxo-2-oxa-10,13-diazabicyclo[14.3.1]icosa-1(20),16,18-triene-14-carboxamide [Venkatraman 2007]; 0.00017 mM for (10S,13S)-10-cyclohexyl-N-(1-[[(2-[[(1S)-2-(methylamino)-2-oxo-1-phenylethyl]amino]-2-oxoethyl)amino](oxo)acetyl]butyl)-8,11-dioxo-2-oxa-9,12-diazabicyclo[13.3.1]nonadeca-1(19),15,17-triene-13-carboxamide [Venkatraman 2007]; 0.00025 mM for (2S)-([N-[3-([[(3S,6S)-6-cyclohexyl-5,8-dioxo-4,7-diazabicyclo[14.3.1]icosa-1(20),16,18-trien-3-yl]carbonyl]amino)-2-oxohexanoyl]glycyl]amino)(phenyl)ethanoic acid [Venkatraman 2007]; 0.00026 mM for tert-butyl (2S)-([N-[3-([[(3S,18S)-18-cyclohexyl-16,19-dioxo-3,4-dihydro-1H-7,2-(epoxyheptanoiminoethano)isoquinolin-3-yl]carbonyl]amino)-2-oxohexanoyl]glycyl]amino)(phenyl)ethanoate [Venkatraman 2007]; 0.0003 mM for (2R)-([N-[3-([[(9S,12S)-12-cyclohexyl-11,14-dioxo-2-oxa-10,13-diazatricyclo[16.2.2.13,7]tricosa-1(20),3(23),4,6,18,21-hexaen-9-yl]carbonyl]amino)-2-oxohexanoyl]glycyl]amino)(phenyl)ethanoic acid [Venkatraman 2007]
Ki in Hepacivirus C: 0.00031 mM for (7R,9S,12S)-N-(1-[[(2-[[(S)-cyano(phenyl)methyl]amino]-2-oxoethyl)amino](oxo)acetyl]butyl)-12-cyclohexyl-11,14-dioxo-2,6-dioxa-10,13-diazatricyclo[14.3.1.17,10]henicosa-1(20),16,18-triene-9-carboxamide [Venkatraman 2007]; 0.00031 mM for (10S,13S)-10-cyclohexyl-N-(1-[[(2-[[(1S)-2-(dimethylamino)-2-oxo-1-phenylethyl]amino]-2-oxoethyl)amino](oxo)acetyl]butyl)-8,11-dioxo-2-oxa-9,12-diazabicyclo[13.3.1]nonadeca-1(19),15,17-triene-13-carboxamide [Venkatraman 2007]; 0.00032 mM for (10S,13S)-10-cyclohexyl-N-(1-[[(2-[[(1S)-2-(dimethylamino)-2-oxo-1-phenylethyl]amino]-2-oxoethyl)amino](oxo)acetyl]butyl)-8,11-dioxo-2,7-dioxa-9,12-diazabicyclo[13.3.1]nonadeca-1(19),15,17-triene-13-carboxamide [Venkatraman 2007]; 0.00039 mM for (10S,13S)-10-cyclohexyl-N-(1-[[(2-[[(1S)-2-(dimethylamino)-2-oxo-1-phenylethyl]amino]-2-oxoethyl)amino](oxo)acetyl]butyl)-11-oxo-2,7-dioxa-8-thia-9,12-diazabicyclo[13.3.1]nonadeca-1(19),15,17-triene-13-carboxamide 8,8-dioxide [Venkatraman 2007]; 0.00042 mM for (2S)-([N-[3-([[(10S,13S)-10-cyclohexyl-8,11-dioxo-2,7-dioxa-9,12-diazabicyclo[13.3.1]nonadeca-1(19),15,17-trien-13-yl]carbonyl]amino)-2-oxohexanoyl]glycyl]amino)(phenyl)ethanoic acid [Venkatraman 2007]; 0.00044 mM for (2S,5S)-N-(1-[[(2-[[(1S)-2-amino-2-oxo-1-phenylethyl]amino]-2-oxoethyl)amino](oxo)acetyl]butyl)-2-cyclohexyl-3,11,18-trioxo-1,4,10-triazacyclooctadecane-5-carboxamide [Venkatraman 2007]; 0.00045 mM for (5S,8S)-N-(1-[[(2-[[(1S)-2-amino-2-oxo-1-phenylethyl]amino]-2-oxoethyl)amino](oxo)acetyl]butyl)-5-cyclohexyl-3,6,14-trioxo-4,7,13-triazabicyclo[14.3.1]icosa-1(20),16,18-triene-8-carboxamide [Venkatraman 2007]; 0.00051 mM for (2S,5S)-N-(1-[[(2-[[(1S)-2-amino-2-oxo-1-phenylethyl]amino]-2-oxoethyl)amino](oxo)acetyl]butyl)-2-cyclohexyl-3,11,17-trioxo-1,4,10-triazacycloheptadecane-5-carboxamide [Venkatraman 2007]; 0.00066 mM for (2S,5S)-N-(1-[[(2-[[(1S)-2-amino-2-oxo-1-phenylethyl]amino]-2-oxoethyl)amino](oxo)acetyl]butyl)-2-cyclohexyl-3,11,16-trioxo-1,4,10-triazacyclohexadecane-5-carboxamide [Venkatraman 2007]; 0.00068 mM for (5S,8S)-N-(1-[[(2-[[(1S)-2-amino-2-oxo-1-phenylethyl]amino]-2-oxoethyl)amino](oxo)acetyl]butyl)-5-cyclohexyl-3,6,14-trioxo-4,7,13-triazabicyclo[14.2.2]icosa-1(18),16,19-triene-8-carboxamide [Venkatraman 2007]; 0.0011 mM for (11S,14S)-N-(1-[[(2-[[(1S)-2-amino-2-oxo-1-phenylethyl]amino]-2-oxoethyl)amino](oxo)acetyl]butyl)-11-cyclohexyl-9,12-dioxo-1,10,13,17-tetraazabicyclo[14.2.1]nonadeca-16(19),17-diene-14-carboxamide [Venkatraman 2007]
Ki in Hepacivirus C: 0.0012 mM for (10R,13R)-N-(1-[[(2-[[(1R)-2-amino-2-oxo-1-phenylethyl]amino]-2-oxoethyl)amino](oxo)acetyl]butyl)-10-cyclohexyl-8,11-dioxo-2-oxa-9,12-diazabicyclo[13.3.1]nonadeca-1(19),15,17-triene-13-carboxamide [Venkatraman 2007]; 0.0023 mM for tert-butyl (2S)-([N-[3-([[(3S,6S)-6-cyclohexyl-5,8-dioxo-4,7-diazabicyclo[14.3.1]icosa-1(20),16,18-trien-3-yl]carbonyl]amino)-2-oxohexanoyl]glycyl]amino)(phenyl)ethanoate [Venkatraman 2007]; 0.0023 mM for (2R)-([N-[3-([[(9S,12S)-12-cyclohexyl-11,14-dioxo-2,10-dioxa-13-azatricyclo[15.2.2.13,7]docosa-1(19),3(22),4,6,17,20-hexaen-9-yl]carbonyl]amino)-2-oxohexanoyl]glycyl]amino)(phenyl)ethanoic acid [Venkatraman 2007]; 0.0034 mM for 3-[(2R,5S,8S)-8-[(1-[[(2-[[(1S)-2-amino-2-oxo-1-phenylethyl]amino]-2-oxoethyl)amino](oxo)acetyl]butyl)carbamoyl]-5-cyclohexyl-3,6,14,18-tetraoxo-1,4,7,13-tetraazacyclooctadecan-2-yl]propanoic acid [Venkatraman 2007]; 0.0035 mM for (2S,5S)-N-(1-[[(2-[[(1S)-2-amino-2-oxo-1-phenylethyl]amino]-2-oxoethyl)amino](oxo)acetyl]butyl)-2-cyclohexyl-3,11,15-trioxo-1,4,10-triazacyclopentadecane-5-carboxamide [Venkatraman 2007]; 0.0039 mM for [(2R,5S,8S)-8-[(1-[[(2-[[(1S)-2-amino-2-oxo-1-phenylethyl]amino]-2-oxoethyl)amino](oxo)acetyl]butyl)carbamoyl]-5-cyclohexyl-3,6,14,18-tetraoxo-1,4,7,13-tetraazacyclooctadecan-2-yl]acetic acid [Venkatraman 2007]; 0.0043 mM for 3-[(3S,6R,17S)-17-[(1-[[(2-[[(1S)-2-amino-2-oxo-1-phenylethyl]amino]-2-oxoethyl)amino](oxo)acetyl]butyl)carbamoyl]-3-cyclohexyl-2,5,8,11-tetraoxo-1,4,7,12-tetraazacycloheptadecan-6-yl]propanoic acid [Venkatraman 2007]; 0.005 mM for [(3S,6R,17S)-17-[(1-[[(2-[[(1S)-2-amino-2-oxo-1-phenylethyl]amino]-2-oxoethyl)amino](oxo)acetyl]butyl)carbamoyl]-3-cyclohexyl-2,5,8,11-tetraoxo-1,4,7,12-tetraazacycloheptadecan-6-yl]acetic acid [Venkatraman 2007]; 0.0000062 mM for 1-aminocyclopropanecarboxylic acid (at pH 6.0) [Poliakov 2007]; 0.000016 mM for L-norvaline carboxylic acid (at pH 6.0) [Poliakov 2007]; 0.000025 mM for 1-aminocyclopropanecarboxylic acid (at pH 6.0 and 100 mM NaCl) [Poliakov 2007]; 0.000031 mM for L-norvaline carboxylic acid (at pH 6.0 and 100 mM NaCl) [Poliakov 2007]; 0.000051 mM for L-aminobutyric acid pentafluoroethyl ketone (at pH 8.0 and 100 mM NaCl) [Poliakov 2007]; 0.000052 mM for 1-aminocyclopropane-1-carboxylic acid ketoacid (at pH 6.0) [Poliakov 2007]; 0.000084 mM for L-aminobutyric acid pentafluoroethyl ketone (at pH 6.0) [Poliakov 2007]; 0.000098 mM for L-aminobutyric acid carboxylic acid (at pH 6.0) [Poliakov 2007]
Ki in Hepacivirus C: 0.000117 mM for L-norvaline pentafluoroethyl ketone (at pH 8.0 and 100 mM NaCl) [Poliakov 2007]; 0.000134 mM for L-norvaline ketotetrazole (at pH 6.0) [Poliakov 2007]; 0.000145 mM for L-norvaline pentafluoroethyl ketone (at pH 8.0) [Poliakov 2007]; 0.00015 mM for L-norvaline pentafluoroethyl ketone (at pH 6.0) [Poliakov 2007]; 0.00015 mM for L-aminobutyric acid pentafluoroethyl ketone (at pH 6.0 and 100 mM NaCl) [Poliakov 2007]; 0.00019 mM for 1-aminocyclopropane-1-carboxylic acid ketoacid (at pH 6.0 and 100 mM NaCl) [Poliakov 2007]; 0.0002 mM for 1-aminocyclopropanecarboxylic acid (at pH 8.0 and 100 mM NaCl) [Poliakov 2007]; 0.000245 mM for L-norvaline carboxylic acid (at pH 8.0 and 100 mM NaCl) [Poliakov 2007]; 0.00025 mM for L-aminobutyric acid carboxylic acid (at pH 6.0 and 100 mM NaCl) [Poliakov 2007]; 0.00032 mM for 1-aminocyclopropanecarboxylic acid (at pH 8.0) [Poliakov 2007]; 0.00035 mM for L-norvaline pentafluoroethyl ketone (at pH 6.0 and 100 mM NaCl) [Poliakov 2007]; 0.00037 mM for 1-aminocyclopropane-1-carboxylic acid ketotetrazole (at pH 6.0) [Poliakov 2007]; 0.00045 mM for L-norvaline carboxylic acid (at pH 8.0) [Poliakov 2007]; 0.00046 mM for L-norvaline ketotetrazole (at pH 6.0 and 100 mM NaCl) [Poliakov 2007]; 0.00082 mM for L-aminobutyric acid pentafluoroethyl ketone (at pH 8.0) [Poliakov 2007]; 0.00107 mM for 1-aminocyclopropane-1-carboxylic acid ketotetrazole (at pH 6.0 and 100 mM NaCl) [Poliakov 2007]; 0.00125 mM for L-aminobutyric acid carboxylic acid (at pH 8.0 and 100 mM NaCl) [Poliakov 2007]; 0.00149 mM for 1-aminocyclopropane-1-carboxylic acid pentafluoroethyl ketone (at pH 6.0) [Poliakov 2007]; 0.00168 mM for 1-aminocyclopropane-1-carboxylic acid pentafluoroethyl ketone (at pH 8.0 and 100 mM NaCl) [Poliakov 2007]; 0.00174 mM for L-norvaline ketotetrazole (at pH 8.0) [Poliakov 2007]; 0.00182 mM for 1-aminocyclopropane-1-carboxylic acid ketoacid (at pH 8.0 and 100 mM NaCl) [Poliakov 2007]; 0.00188 mM for L-norvaline ketotetrazole (at pH 8.0 and 100 mM NaCl) [Poliakov 2007]; 0.00227 mM for 1-aminocyclopropane-1-carboxylic acid ketotetrazole (at pH 8.0 and 100 mM NaCl) [Poliakov 2007]; 0.00275 mM for L-aminobutyric acid carboxylic acid (at pH 8.0) [Poliakov 2007]; 0.0032 mM for 1-aminocyclopropane-1-carboxylic acid pentafluoroethyl ketone (at pH 6.0 and 100 mM NaCl) [Poliakov 2007]; 0.00377 mM for 1-aminocyclopropane-1-carboxylic acid ketoacid (at pH 8.0) [Poliakov 2007]; 0.0041 mM for 1-aminocyclopropane-1-carboxylic acid pentafluoroethyl ketone (at pH 8.0) [Poliakov 2007]

References:
[Chen 2006b] Chen, K.X.; Njoroge, F.G.; Arasappan, A.; Venkatraman, S.; Vibulbhan, B.; Yang, W.; Parekh, T.N.; Pichardo, J.; Prongay, A.; Cheng, K.C.; Butkiewicz, N.; Yao, N.; Madison, V.; Girijavallabhan, V. Novel potent hepatitis C virus NS3 serine protease inhibitors derived from proline-based macrocycles (2006), J. Med. Chem., 49, 995-1005.
[Chen 2008] Chen, K.X.; Vibulbhan, B.; Yang, W.; Cheng, K.C.; Liu, R.; Pichardo, J.; Butkiewicz, N.; Njoroge, F.G. Potent and selective small molecule NS3 serine protease inhibitors of Hepatitis C virus with dichlorocyclopropylproline as P2 residue (2008), Bioorg. Med. Chem., 16, 1874-1883.
[De Francesco 2007] De Francesco, R.; Carfi, A. Advances in the development of new therapeutic agents targeting the NS3-4A serine protease or the NS5B RNA-dependent RNA polymerase of the hepatitis C virus (2007), Adv. Drug Deliv. Rev., 59, 1242-1262.
[Konstantinidis 2007] Konstantinidis, A.K.; Richardson, P.L.; Kurtz, K.A.; Tripathi, R.; Chen, C.M.; Huang, P.; Randolph, J.; Towne, D.; Donnelly, J.; Warrior, U.; Middleton, T.; Kati, W.M. Longer wavelength fluorescence resonance energy transfer depsipeptide substrates for hepatitis C virus NS3 protease (2007), Anal. Biochem., 368, 156-167.
[Johansson 2006] Johansson, P.O.; Baeck, M.; Kvarnstroem, I.; Jansson, K.; Vrang, L.; Hamelink, E.; Hallberg, A.; Rosenquist, A.; Samuelsson, B. Potent inhibitors of the hepatitis C virus NS3 protease: use of a novel P2 cyclopentane-derived template (2006), Bioorg. Med. Chem., 14, 5136-5151.
[Baeck 2007] Baeck, M.; Johansson, P.O.; Wangsell, F.; Thorstensson, F.; Kvarnstroem, I.; Ayesa, S.; Waehling, H.; Pelcman, M.; Jansson, K.; Lindstroem, S.; Wallberg, H.; Classon, B.; Rydergard, C.; Vrang, L.; Hamelink, E.; Hallberg, A.; Rosenquist, S.; Samuelsson, B. Novel potent macrocyclic inhibitors of the hepatitis C virus NS3 protease: use of cyclopentane and cyclopentene P2-motifs (2007), Bioorg. Med. Chem., 15, 7184-7202.
[Thorstensson 2007] Thorstensson, F.; Wangsell, F.; Kvarnstroem, I.; Vrang, L.; Hamelink, E.; Jansson, K.; Hallberg, A.; Rosenquist, S.; Samuelsson, B. Synthesis of novel potent hepatitis C virus NS3 protease inhibitors: discovery of 4-hydroxy-cyclopent-2-ene-1,2-dicarboxylic acid as a N-acyl-L-hydroxyproline bioisostere (2007), Bioorg. Med. Chem., 15, 827-838.
[Arasappan 2006] Arasappan, A.; Njoroge, F.G.; Chen, K.X.; Venkatraman, S.; Parekh, T.N.; Gu, H.; Pichardo, J.; Butkiewicz, N.; Prongay, A.; Madison, V.; Girijavallabhan, V. P2-P4 macrocyclic inhibitors of hepatitis C virus NS3-4A serine protease (2006), Bioorg. Med. Chem. Lett., 16, 3960-3965.
[Venkatraman 2007] Venkatraman, S.; Njoroge, F.G. Macrocyclic inhibitors of HCV NS3-4A protease: design and structure activity relationship (2007), Curr. Top. Med. Chem., 7, 1290-1301.
[Poliakov 2007] Poliakov, A.; Sandstroem, A.; Akerblom, E.; Danielson, U.H. Mechanistic studies of electrophilic protease inhibitors of full length hepatic C virus (HCV) NS3 (2007), J. Enzyme Inhib. Med. Chem., 22, 191-199.